Complex: Axin-GSK-3-alpha complex
Species: Rattus norvegicus
Database: CORUM
Description: Endogenous Axin forms a complex with and is phosphorylated by GSK-3a.
Functions: Wnt signaling pathway
Cell line: COS cells
Purification: anti tag coimmunoprecipitation
Reference: PMID 9482734

Subunits (2):
- Axin1 (axin 1): Axin-1
- Gsk3a (glycogen synthase kinase 3 alpha): Glycogen synthase kinase-3 alpha
